UDP-N-acetyl-alpha-D-glucosamine biosynthesis in Geobacillus sp. (strain WCH70)

Class: Nucleotide-sugar biosynthesis

Sub-pathway: N-acetyl-alpha-D-glucosamine 1-phosphate from alpha-D-glucosamine 6-phosphate (route II)
Step 2 of 2: Bifunctional protein GlmU, gene glmU (GWCH70_0045), UniProt C5D371, EC 2.7.7.23, 2.3.1.157
  alpha-D-glucosamine 1-phosphate + acetyl-CoA = N-acetyl-alpha-D-glucosamine 1-phosphate + CoA + H(+) [RHEA:13725]
  N-acetyl-alpha-D-glucosamine 1-phosphate + UTP + H(+) = UDP-N-acetyl-alpha-D-glucosamine + diphosphate [RHEA:13509]
  Cofactors: Mg(2+)
  Location: Cytoplasm
  Function: Catalyzes the last two sequential reactions in the de novo biosynthetic pathway for UDP-N-acetylglucosamine (UDP-GlcNAc). The C-terminal domain catalyzes the transfer of acetyl group from acetyl coenzyme A to glucosamine-1-phosphate (GlcN-1-P) to produce N-acetylglucosamine-1-phosphate (GlcNAc-1-P), which is converted into UDP-GlcNAc by the transfer of uridine 5-monophosphate (from uridine 5-triphosphate), a reaction catalyzed by the N-terminal domain.
  Evidence for the pathway: by sequence model

Sub-pathway: UDP-N-acetyl-alpha-D-glucosamine from N-acetyl-alpha-D-glucosamine 1-phosphate
Step 1 of 1: Bifunctional protein GlmU, gene glmU (GWCH70_0045), UniProt C5D371, EC 2.7.7.23, 2.3.1.157
  alpha-D-glucosamine 1-phosphate + acetyl-CoA = N-acetyl-alpha-D-glucosamine 1-phosphate + CoA + H(+) [RHEA:13725]
  N-acetyl-alpha-D-glucosamine 1-phosphate + UTP + H(+) = UDP-N-acetyl-alpha-D-glucosamine + diphosphate [RHEA:13509]
  Cofactors: Mg(2+)
  Location: Cytoplasm
  Function: Catalyzes the last two sequential reactions in the de novo biosynthetic pathway for UDP-N-acetylglucosamine (UDP-GlcNAc). The C-terminal domain catalyzes the transfer of acetyl group from acetyl coenzyme A to glucosamine-1-phosphate (GlcN-1-P) to produce N-acetylglucosamine-1-phosphate (GlcNAc-1-P), which is converted into UDP-GlcNAc by the transfer of uridine 5-monophosphate (from uridine 5-triphosphate), a reaction catalyzed by the N-terminal domain.
  Evidence for the pathway: by sequence model
